STRADB
Organism: Homo sapiens
Identifier: Q9C0K7
Protein name: STE20-related kinase adapter protein beta

Regulation collected from pathway and interaction resources:
- STK11 (Serine/threonine-protein kinase STK11) acts on STRADB [HINT, HPRD, IntAct, PhosphoPoint, SPIKE, Wang; PMID 14676191, 20562859, 32707033, 33961781, 34591612, 35271311, 17145710]
- Signalling regulators without a cited paper, each inhibits STRADB: VEGFB [Wang]
- AR (Androgen receptor) regulates transcription of STRADB [HTRIdb; PMID 20610535]
- FOXP3 (Forkhead box protein P3) regulates transcription of STRADB [HTRIdb; PMID 20554955]
- hsa-miR-26b-5p targets the mRNA of STRADB [miRecords; PMID 20831567]

Intercellular roles and location: intracellular, receptor, transmembrane